One subsystem of iCHOv1, a genome-scale metabolic model of Cricetulus griseus: 1433 reactions and 225 genes (part 8 of 9).

1026. Major Facilitator(MFS) TCDB:2.A.1.13.1
   Formate [extracellular space] + L-Lactate [cytosol] ⇌ Formate [cytosol] + L-Lactate [extracellular space]
   MetaNetX MNXR106019

1027. Major Facilitator(MFS) TCDB:2.A.1.13.1
   Butyrate (n-C4:0) [cytosol] + Formate [extracellular space] ⇌ Butyrate (n-C4:0) [extracellular space] + Formate [cytosol]
   MetaNetX MNXR106020

1028. Major Facilitator(MFS) TCDB:2.A.1.13.1
   Butyrate (n-C4:0) [cytosol] + Propionate (n-C3:0) [extracellular space] ⇌ Butyrate (n-C4:0) [extracellular space] + Propionate (n-C3:0) [cytosol]
   MetaNetX MNXR106024

1029. Major Facilitator(MFS) TCDB:2.A.1.13.1
   Butyrate (n-C4:0) [cytosol] + L-Lactate [extracellular space] ⇌ Butyrate (n-C4:0) [extracellular space] + L-Lactate [cytosol]
   MetaNetX MNXR106029

1030. Major Facilitator(MFS) TCDB:2.A.1.13.1
   Butyrate (n-C4:0) [extracellular space] + Retinoate [cytosol] ⇌ Butyrate (n-C4:0) [cytosol] + Retinoate [extracellular space]
   MetaNetX MNXR106032

1031. Major Facilitator(MFS) TCDB:2.A.1.13.1
   (R)-3-Hydroxybutanoate [cytosol] + Butyrate (n-C4:0) [extracellular space] ⇌ (R)-3-Hydroxybutanoate [extracellular space] + Butyrate (n-C4:0) [cytosol]
   MetaNetX MNXR106033

1032. Major Facilitator(MFS) TCDB:2.A.1.13.1
   (R)-3-Hydroxybutanoate [cytosol] + L-Lactate [extracellular space] ⇌ (R)-3-Hydroxybutanoate [extracellular space] + L-Lactate [cytosol]
   MetaNetX MNXR106031

1033. Major Facilitator(MFS) TCDB:2.A.1.13.1
   (R)-3-Hydroxybutanoate [cytosol] + Retinoate [extracellular space] ⇌ (R)-3-Hydroxybutanoate [extracellular space] + Retinoate [cytosol]
   MetaNetX MNXR106034

1034. Major Facilitator(MFS) TCDB:2.A.1.13.1
   Formate [extracellular space] + Retinoate [cytosol] ⇌ Formate [cytosol] + Retinoate [extracellular space]
   MetaNetX MNXR106021

1035. Major Facilitator(MFS) TCDB:2.A.1.13.1
   Propionate (n-C3:0) [extracellular space] + Retinoate [cytosol] ⇌ Propionate (n-C3:0) [cytosol] + Retinoate [extracellular space]
   MetaNetX MNXR106025

1036. Major Facilitator(MFS) TCDB:2.A.1.13.1
   Propionate (n-C3:0) [cytosol] + Pyruvate [extracellular space] ⇌ Propionate (n-C3:0) [extracellular space] + Pyruvate [cytosol]
   MetaNetX MNXR105998

1037. Propionate transport, diffusion
   Propionate (n-C3:0) [extracellular space] → Propionate (n-C3:0) [cytosol]
   MetaNetX MNXR103094

1038. Major Facilitator(MFS) TCDB:2.A.1.13.1
   L-Lactate [cytosol] + Propionate (n-C3:0) [extracellular space] ⇌ L-Lactate [extracellular space] + Propionate (n-C3:0) [cytosol]
   MetaNetX MNXR106023

1039. L lactate reversible transport via proton symport
   H+ [extracellular space] + L-Lactate [extracellular space] ⇌ H+ [cytosol] + L-Lactate [cytosol]
   Genes: Slc16a7 or Slc16a1 or Slc16a8 or Slc16a3 or Slc16a5
   Rhea 29418, 29415; MetaNetX MNXR101277

1040. L-lactate reversible transport via sodium symport
   L-Lactate [extracellular space] + Sodium [extracellular space] ⇌ L-Lactate [cytosol] + Sodium [cytosol]
   MetaNetX MNXR101279

1041. L-lactate reversible transport via sodium symport
   L-Lactate [extracellular space] + 2 Sodium [extracellular space] ⇌ L-Lactate [cytosol] + 2 Sodium [cytosol]
   Genes: Slc5a8 or Slc5a12
   MetaNetX MNXR101280

1042. Major Facilitator(MFS) TCDB:2.A.1.13.1
   L-Lactate [cytosol] + Pyruvate [extracellular space] ⇌ L-Lactate [extracellular space] + Pyruvate [cytosol]
   MetaNetX MNXR105999

1043. Major Facilitator(MFS) TCDB:2.A.1.13.1
   L-Lactate [extracellular space] + Retinoate [cytosol] ⇌ L-Lactate [cytosol] + Retinoate [extracellular space]
   MetaNetX MNXR106030

1044. Transport of 5-oxoprolinate
   5-Oxoproline [extracellular space] + 2 Sodium [extracellular space] ⇌ 5-Oxoproline [cytosol] + 2 Sodium [cytosol]
   MetaNetX MNXR142619

1045. Hydroxylated testosterone transport
   6 beta hydroxy testosterone [cytosol] ⇌ 6 beta hydroxy testosterone [extracellular space]
   MetaNetX MNXR95098

1046. Acetaldehyde reversible transport
   Acetaldehyde [extracellular space] ⇌ Acetaldehyde [cytosol]
   MetaNetX MNXR95212

1047. Acetyl-coa transport
   Acetyl-CoA [cytosol] ⇌ Acetyl-CoA [golgi apparatus]
   Genes: Slc33a1
   MetaNetX MNXR95223

1048. Acetone transport via proton symport
   Acetone [extracellular space] + H+ [extracellular space] ⇌ Acetone [cytosol] + H+ [cytosol]
   Genes: Slc16a1 or Slc16a3 or Slc16a7
   MetaNetX MNXR95230

1049. Blood group intracellular transport
   Type IIIA glycolipid [extracellular space] ⇌ Type IIIA glycolipid [cytosol]
   MetaNetX MNXR95238

1050. Blood group intracellular transport
   Type IIIAb [extracellular space] ⇌ Type IIIAb [cytosol]
   MetaNetX MNXR95240

1051. Acn13acngalgbside hs transport
   Sialyl (1,3) sialyl (2,6) galactosylgloboside [cytosol] ⇌ Sialyl (1,3) sialyl (2,6) galactosylgloboside [extracellular space]
   MetaNetX MNXR95281

1052. Acn23acngalgbside transport
   Sialyl (2,3) sialyl (2,6) galactosylgloboside [cytosol] ⇌ Sialyl (2,3) sialyl (2,6) galactosylgloboside [extracellular space]
   MetaNetX MNXR95283

1053. Adenosine facilated transport in cytosol
   Adenosine [extracellular space] ⇌ Adenosine [cytosol]
   Genes: Slc29a2 or LOC100754792
   MetaNetX MNXR95460

1054. Adenosine transport (Na/Adn cotransport)
   Adenosine [extracellular space] + Sodium [extracellular space] → Adenosine [cytosol] + Sodium [cytosol]
   Genes: LOC100751684 or Slc28a2
   MetaNetX MNXR95462

1055. Adenosine transport (1:2 Na/Adn cotransport)
   Adenosine [extracellular space] + 2 Sodium [extracellular space] → Adenosine [cytosol] + 2 Sodium [cytosol]
   Genes: LOC100758335
   MetaNetX MNXR95463

1056. Blood group intracellular transport
   3',8'-LD1 [extracellular space] ⇌ 3',8'-LD1 [cytosol]
   MetaNetX MNXR95285

1057. Acnacngalgbside hs transport
   Disialyl galactosylgloboside [cytosol] ⇌ Disialyl galactosylgloboside [extracellular space]
   MetaNetX MNXR95287

1058. 3MLDA extracellular transport via diffusion
   3-Methylimidazoleacetic acid [cytosol] ⇌ 3-Methylimidazoleacetic acid [extracellular space]
   MetaNetX MNXR94920

1059. Blood group intracellular transport
   VI3NeuAc-nLc6Cer [extracellular space] ⇌ VI3NeuAc-nLc6Cer [cytosol]
   MetaNetX MNXR95294

1060. Transport of 3-methyl-2-oxobutanoate
   3-Methyl-2-oxobutanoate [extracellular space] ⇌ 3-Methyl-2-oxobutanoate [cytosol]
   MetaNetX MNXR94924

1061. ADPribose transport
   ADPribose [extracellular space] → ADPribose [cytosol]
   Genes: Cd38
   MetaNetX MNXR95481

1062. Adrenaline secretion via secretory vesicle (ATP driven)
   3 Adrenaline [cytosol] + 2 ATP [cytosol] + 2 H2O [cytosol] → 2 ADP [cytosol] + 3 Adrenaline [extracellular space] + 2 H+ [cytosol] + 2 Phosphate [cytosol]
   Genes: Slc18a1 or Slc18a2
   MetaNetX MNXR95488

1063. 3mop reversible trasport
   (S)-3-Methyl-2-oxopentanoate [extracellular space] ⇌ (S)-3-Methyl-2-oxopentanoate [cytosol]
   MetaNetX MNXR94926

1064. Xenobiotic transport
   Aflatoxin c [extracellular space] ⇌ Aflatoxin c [cytosol]
   MetaNetX MNXR95503

1065. Adenine transport via diffusion
   Adenine [extracellular space] ⇌ Adenine [cytosol]
   Genes: Slc29a2 or LOC100754792
   MetaNetX MNXR95445

1066. Glucuronidated compound transport
   Etiocholan-3alpha-ol-17-one 3-glucuronide [cytosol] + ATP [cytosol] + H2O [cytosol] → ADP [cytosol] + Etiocholan-3alpha-ol-17-one 3-glucuronide [extracellular space] + H+ [cytosol] + Phosphate [cytosol]
   Genes: Abcc1
   MetaNetX MNXR95623

1067. Aldosterone transport
   Aldstrn c [cytosol] ⇌ Aldstrn c [extracellular space]
   MetaNetX MNXR95763

1068. Xenobiotic transport
   (+)-alpha-Pinene [extracellular space] ⇌ (+)-alpha-Pinene [cytosol]
   MetaNetX MNXR95896

1069. Hydroxyprogesterone transport
   20alpha-Hydroxyprogesterone [extracellular space] ⇌ 20alpha-Hydroxyprogesterone [cytosol]
   MetaNetX MNXR95899

1070. Aquacob(III)alamin uptake
   Aquacob(III)alamin [extracellular space] → Aquacob(III)alamin [cytosol]
   MetaNetX MNXR95905

1071. L arabinoase extracellular transport
   L-Arabinose [extracellular space] ⇌ L-Arabinose [cytosol]
   MetaNetX MNXR95913

1072. Transport of S-adenosyl-L-homocysteine
   S-Adenosyl-L-homocysteine [extracellular space] ⇌ S-Adenosyl-L-homocysteine [cytosol]
   MetaNetX MNXR95626

1073. Glucuronidated compound transport
   Androsterone glucuronide [cytosol] + ATP [cytosol] + H2O [cytosol] → ADP [cytosol] + Androsterone glucuronide [extracellular space] + H+ [cytosol] + Phosphate [cytosol]
   Genes: Abcc1
   MetaNetX MNXR95836

1074. Transport of 5-amino-1-(5-phospho-D-ribosyl)imidazole-4-carboxamide(2-)
   5-Amino-1-(5-Phospho-D-ribosyl)imidazole-4-carboxamide [extracellular space] ⇌ 5-Amino-1-(5-Phospho-D-ribosyl)imidazole-4-carboxamide [cytosol]
   MetaNetX MNXR95641

1075. Androsterone transport
   Andrstrn c [extracellular space] ⇌ Andrstrn c [cytosol]
   MetaNetX MNXR95838

1076. Transport of anthranilate
   Anthranilate [extracellular space] ⇌ Anthranilate [cytosol]
   MetaNetX MNXR95845

1077. Xenobiotic transport
   Antipyrene c [extracellular space] ⇌ Antipyrene c [cytosol]
   MetaNetX MNXR95847

1078. Xenobiotic transport
   Alpha-Pinene-oxide [extracellular space] ⇌ Alpha-Pinene-oxide [cytosol]
   MetaNetX MNXR95884

1079. L-ascorbate transport via proton symport (1:2 ascb/na ratio)
   L-Ascorbate [extracellular space] + 2 Sodium [extracellular space] ⇌ L-Ascorbate [cytosol] + 2 Sodium [cytosol]
   Genes: Slc23a1 or Slc23a2
   MetaNetX MNXR138072

1080. L-ascorbate transport via facilitated diffusion
   L-Ascorbate [extracellular space] ⇌ L-Ascorbate [cytosol]
   MetaNetX MNXR138070

1081. L-ascorbate transport via proton symport
   L-Ascorbate [extracellular space] + Sodium [extracellular space] ⇌ L-Ascorbate [cytosol] + Sodium [cytosol]
   MetaNetX MNXR138071

1082. 1-alkyl 2-acylglycerol 3-phosphocholine transport
   1-alkyl 2-lysoglycerol 3-phosphocholine [extracellular space] ⇌ 1-alkyl 2-lysoglycerol 3-phosphocholine [cytosol]
   MetaNetX MNXR95651

1083. Alpha-Tocopherol (Vit. E) transport
   Alpha-Tocopherol [extracellular space] → Alpha-Tocopherol [cytosol]
   MetaNetX MNXR96146

1084. Alpha-tocotrienol (Vit. E) transport
   Alpha-Tocotrienol [extracellular space] → Alpha-Tocotrienol [cytosol]
   MetaNetX MNXR96147

1085. Biotin transport via sodium symport
   ATP [cytosol] + Biotin [extracellular space] + H2O [cytosol] + 2 Sodium [extracellular space] → ADP [cytosol] + Biotin [cytosol] + H+ [cytosol] + 2 Sodium [cytosol] + Phosphate [cytosol]
   Genes: Slc5a6
   MetaNetX MNXR96336

1086. Biotin uptake
   Biotin [extracellular space] + H+ [extracellular space] ⇌ Biotin [cytosol] + H+ [cytosol]
   Genes: Slc16a1
   MetaNetX MNXR96334

1087. Biotin reversible transport via sodium symport
   Biotin [extracellular space] + Sodium [extracellular space] ⇌ Biotin [cytosol] + Sodium [cytosol]
   MetaNetX MNXR96335

1088. Beta-Tocopherol (Vit. E) transport
   Beta-Tocopherol [extracellular space] → Beta-Tocopherol [cytosol]
   MetaNetX MNXR96355

1089. Benzoate transport (diffusion)
   Benzoate [extracellular space] ⇌ Benzoate [cytosol]
   Rhea 32812, 32813; MetaNetX MNXR96370

1090. Citrate transport via sodium symport
   Citrate [extracellular space] + 2 Sodium [extracellular space] ⇌ Citrate [cytosol] + 2 Sodium [cytosol]
   Genes: Slc13a2
   MetaNetX MNXR96749

1091. Citrate transport via sodium symport (1:3)
   Citrate [extracellular space] + 3 Sodium [extracellular space] ⇌ Citrate [cytosol] + 3 Sodium [cytosol]
   Genes: Slc13a2 or Slc13a3
   MetaNetX MNXR96750

1092. Citrate transport via sodium symport
   Citrate [extracellular space] + 4 Sodium [extracellular space] ⇌ Citrate [cytosol] + 4 Sodium [cytosol]
   Genes: Slc13a5
   MetaNetX MNXR96751

1093. Citrate reversible transport via symport
   Citrate [extracellular space] + H+ [extracellular space] ⇌ Citrate [cytosol] + H+ [cytosol]
   Rhea 32126, 32123; MetaNetX MNXR96746

1094. Fatty acid transport via diffusion
   Clupanodonic acid [extracellular space] ⇌ Clupanodonic acid [cytosol]
   MetaNetX MNXR96773

1095. CO2 transporter via diffusion
   CO2 [extracellular space] ⇌ CO2 [cytosol]
   Genes: Aqp1 (can also be spontaneous)
   MetaNetX MNXR96810

1096. Xenobiotic transport
   Coumarin; 2H-1-Benzopyran-2-one [extracellular space] ⇌ Coumarin; 2H-1-Benzopyran-2-one [cytosol]
   MetaNetX MNXR96861

1097. CO transporter via diffusion
   Carbon monoxide [cytosol] ⇌ Carbon monoxide [extracellular space]
   MetaNetX MNXR96863

1098. Crmp hs transport
   Ceramide 1-phosphate(2-) [cytosol] ⇌ Ceramide 1-phosphate(2-) [extracellular space]
   Rhea 50373, 50372; MetaNetX MNXR96893

1099. B-alanine secretion via secretory vesicle (ATP driven)
   3 Beta-Alanine [cytosol] + ATP [cytosol] + H2O [cytosol] → ADP [cytosol] + 3 Beta-Alanine [extracellular space] + H+ [cytosol] + Phosphate [cytosol]
   Genes: Slc32a1
   MetaNetX MNXR96211

1100. Amino acid transporter ATB0+ Facilitated diffusion
   Beta-Alanine [cytosol] ⇌ Beta-Alanine [extracellular space]
   MetaNetX MNXR95682

1101. Cortisol transport
   Crtsl c [extracellular space] ⇌ Crtsl c [cytosol]
   MetaNetX MNXR96917

1102. CAMP transport (ATP-dependent)
   ATP [cytosol] + CAMP [cytosol] + H2O [cytosol] → ADP [cytosol] + CAMP [extracellular space] + H+ [cytosol] + Phosphate [cytosol]
   Genes: Abcc4 or Abcc5
   MetaNetX MNXR96448

1103. Beta-carotene transport via diffusion
   Beta-Carotene [extracellular space] ⇌ Beta-Carotene [cytosol]
   MetaNetX MNXR96450

1104. Xenobiotic transport
   (-)-trans-carveol [extracellular space] ⇌ (-)-trans-carveol [cytosol]
   MetaNetX MNXR96452

1105. Transport of N-carbamoyl-L-aspartate
   N-Carbamoyl-L-aspartate [extracellular space] ⇌ N-Carbamoyl-L-aspartate [cytosol]
   MetaNetX MNXR96462

1106. Calcitroic acid transport from cytosol
   Calcitroic acid (D3) [cytosol] → Calcitroic acid (D3) [extracellular space]
   MetaNetX MNXR96491

1107. Cys-Gly transport in via proton symport
   Cys Gly [extracellular space] + 2 H+ [extracellular space] → Cys Gly [cytosol] + 2 H+ [cytosol]
   Genes: Slc15a2
   MetaNetX MNXR96657

1108. CGMP transport (ATP-dependent)
   3',5'-Cyclic GMP [cytosol] + ATP [cytosol] + H2O [cytosol] → 3',5'-Cyclic GMP [extracellular space] + ADP [cytosol] + H+ [cytosol] + Phosphate [cytosol]
   Genes: Abcc4 or Abcc5
   MetaNetX MNXR96659

1109. Hydrolysis of cholesterol ester by cholesterol esterase, EC 3.1.1.13
   H2O + Cholesterol ester → Rtotal c + Chsterol c + H+  (extracellular space)
   Genes: Lipa
   Rhea 36403, 36405; KEGG R01462; MetaNetX MNXR107009

1110. RTOTAL transport
   Rtotal c [extracellular space] ⇌ Rtotal c [cytosol]
   Rhea 38882, 38879; MetaNetX MNXR127302

1111. Choline, sodium cotransport
   Choline [extracellular space] + Sodium [extracellular space] ⇌ Choline [cytosol] + Sodium [cytosol]
   Genes: Slc5a7
   MetaNetX MNXR96707

1112. Choline uniport
   Choline [extracellular space] ⇌ Choline [cytosol]
   Genes: Slc22a2 or LOC100755796 or LOC100762019
   Rhea 32753, 32754; MetaNetX MNXR96693

1113. Cholesterol efflux (ATP depedent)
   ATP [cytosol] + Chsterol c [cytosol] + H2O [cytosol] → ADP [cytosol] + Chsterol c [extracellular space] + H+ [cytosol] + Phosphate [cytosol]
   Genes: Abca1
   Rhea 39054, 39051; MetaNetX MNXR96713

1114. Corticosterone transport
   Corticosterone [extracellular space] ⇌ Corticosterone [cytosol]
   MetaNetX MNXR96918

1115. Cytosine transport via facilated diffusion
   Cytosine [extracellular space] ⇌ Cytosine [cytosol]
   Genes: Slc29a2
   MetaNetX MNXR96928

1116. Chondroitin sulfate A transport, golgi to extracellular
   Chondroitin sulfate A (GalNAc4S-GlcA) proteoglycan [golgi apparatus] → Chondroitin sulfate A (GalNAc4S-GlcA) proteoglycan [extracellular space]
   MetaNetX MNXR96930

1117. Chondroitin sulfate B transport, golgi to extracellular
   Chondroitin sulfate B / dermatan sulfate (IdoA2S-GalNAc4S) proteoglycan [golgi apparatus] → Chondroitin sulfate B / dermatan sulfate (IdoA2S-GalNAc4S) proteoglycan [extracellular space]
   MetaNetX MNXR96931

1118. Chondroitin sulfate C transport, golgi to extracellular
   Chondroitin sulfate C (GalNAc6S-GlcA) proteoglycan [golgi apparatus] → Chondroitin sulfate C (GalNAc6S-GlcA) proteoglycan [extracellular space]
   MetaNetX MNXR96932

1119. Chondroitin sulfate D transport, golgi to extracellular
   Chondroitin sulfate D (GlcNAc6S-GlcA2S) proteoglycan [golgi apparatus] → Chondroitin sulfate D (GlcNAc6S-GlcA2S) proteoglycan [extracellular space]
   MetaNetX MNXR96933

1120. Chondroitin sulfate E transport, golgi to extracellular
   Chondroitin sulfate E (GalNAc4,6diS-GlcA) proteoglycan [golgi apparatus] → Chondroitin sulfate E (GalNAc4,6diS-GlcA) proteoglycan [extracellular space]
   MetaNetX MNXR96934

1121. Cyanide transport via diffusion (extracellular to cytosol)
   Hydrogen cyanide [extracellular space] ⇌ Hydrogen cyanide [cytosol]
   MetaNetX MNXR96957

1122. Diacylglycerol transport
   Diglyceride [extracellular space] ⇌ Diglyceride [cytosol]
   MetaNetX MNXR97132

1123. Fatty acid transport via diffusion
   Docosa-4,7,10,13,16-pentaenoic acid (n-6) [extracellular space] ⇌ Docosa-4,7,10,13,16-pentaenoic acid (n-6) [cytosol]
   MetaNetX MNXR97198

1124. Cytidine facilated transport in cytosol
   Cytidine [extracellular space] ⇌ Cytidine [cytosol]
   Genes: Slc29a2 or LOC100754792
   MetaNetX MNXR97043

1125. Cytidine transport in via sodium symport
   Cytidine [extracellular space] + Sodium [extracellular space] → Cytidine [cytosol] + Sodium [cytosol]
   Genes: LOC100751684 or Slc28a2
   MetaNetX MNXR97045

1126. Cytidine transport (1:2 Na/cytd cotransport)
   Cytidine [extracellular space] + 2 Sodium [extracellular space] → Cytidine [cytosol] + 2 Sodium [cytosol]
   Genes: LOC100758335
   MetaNetX MNXR97046

1127. Transport of q10
   Ubiquinone-10 [extracellular space] ⇌ Ubiquinone-10 [cytosol]
   MetaNetX MNXR97066

1128. Deoxyadenosine transport via diffusion
   Deoxyadenosine [extracellular space] ⇌ Deoxyadenosine [cytosol]
   MetaNetX MNXR97081

1129. Dehydroascorbate transport (uniport)
   Dehydroascorbate [extracellular space] ⇌ Dehydroascorbate [cytosol]
   Genes: LOC100770570 or Slc2a4 or Slc2a1
   MetaNetX MNXR97356

1130. Deoxycytidine transport via diffusion
   Deoxycytidine [extracellular space] ⇌ Deoxycytidine [cytosol]
   MetaNetX MNXR97208

1131. DEBRISOQUINEt
   Debrisoquine c [extracellular space] ⇌ Debrisoquine c [cytosol]
   Genes: Slc22a2
   MetaNetX MNXR97223

1132. Deoyguanosine transport via diffusion
   Deoxyguanosine [extracellular space] ⇌ Deoxyguanosine [cytosol]
   MetaNetX MNXR97324

1133. Digalsgalside hs transport
   Digalactosylceramidesulfate [cytosol] ⇌ Digalactosylceramidesulfate [extracellular space]
   MetaNetX MNXR97460

1134. Deoxyinosine transport via diffusion
   Deoxyinosine [extracellular space] ⇌ Deoxyinosine [cytosol]
   MetaNetX MNXR97466

1135. Xenobiotic transport
   Dmantipyrine c [extracellular space] ⇌ Dmantipyrine c [cytosol]
   MetaNetX MNXR97510

1136. 2,6 dimethylheptanoyl carnitine transport
   2,6 dimethylheptanoyl carnitine [cytosol] ⇌ 2,6 dimethylheptanoyl carnitine [extracellular space]
   MetaNetX MNXR97522

1137. Dopamine 3-0-sulfate transport (diffusion)
   Dopamine 3-O-sulfate [cytosol] → Dopamine 3-O-sulfate [extracellular space]
   MetaNetX MNXR97754

1138. Deoxyribose transport via diffusion
   Deoxyribose [extracellular space] ⇌ Deoxyribose [cytosol]
   MetaNetX MNXR97783

1139. Deoxyuridine transport via diffusion
   Deoxyuridine [extracellular space] ⇌ Deoxyuridine [cytosol]
   MetaNetX MNXR97819

1140. D-3-amino-isobutyrate transport
   D-3-Amino-isobutanoate [cytosol] → D-3-Amino-isobutanoate [extracellular space]
   MetaNetX MNXR94852

1141. D lactate transport via proton symport
   H+ [extracellular space] + D-Lactate [extracellular space] ⇌ H+ [cytosol] + D-Lactate [cytosol]
   Genes: Slc16a7 or Slc16a1 or Slc16a8 or Slc16a3
   MetaNetX MNXR97838

1142. Xenobiotic transport
   8,9 epxoy aflatoxin B1 [extracellular space] ⇌ 8,9 epxoy aflatoxin B1 [cytosol]
   MetaNetX MNXR97844

1143. Xenobiotic transport
   Hydroxylated ebastine [extracellular space] ⇌ Hydroxylated ebastine [cytosol]
   MetaNetX MNXR97869

1144. Xenobiotic transport
   Ebastine c [extracellular space] ⇌ Ebastine c [cytosol]
   MetaNetX MNXR97870

1145. Fatty acid transport via diffusion
   Eicosatetranoic acid [extracellular space] ⇌ Eicosatetranoic acid [cytosol]
   MetaNetX MNXR97912

1146. Transport of Estradiol
   Estradiol c [extracellular space] ⇌ Estradiol c [cytosol]
   MetaNetX MNXR97955

1147. Glucuronidated compound transport
   ATP [cytosol] + 16-Glucuronide-estriol [cytosol] + H2O [cytosol] → ADP [cytosol] + 16-Glucuronide-estriol [extracellular space] + H+ [cytosol] + Phosphate [cytosol]
   Genes: Abcc1
   MetaNetX MNXR97956

1148. ABC transporter
   ATP [cytosol] + Estrone 3-glucosiduronic acid [cytosol] + H2O [cytosol] → ADP [cytosol] + Estrone 3-glucosiduronic acid [extracellular space] + H+ [cytosol] + Phosphate [cytosol]
   Genes: Abcc3
   MetaNetX MNXR97959

1149. Estrone-3-sulfate transport via sodium cotransport
   Estrone 3-sulfate [extracellular space] + 2 Sodium [extracellular space] → Estrone 3-sulfate [cytosol] + 2 Sodium [cytosol]
   Genes: Slc10a1
   MetaNetX MNXR97962

1150. Ethanol reversible transport
   Ethanol [extracellular space] ⇌ Ethanol [cytosol]
   Rhea 35269, 35267; MetaNetX MNXR97980

1151. Uptake of food iron by DMT1 transporter
   Fe2+ [extracellular space] + H+ [extracellular space] → Fe2+ [cytosol] + H+ [cytosol]
   Genes: Slc11a2
   Rhea 29579, 29582; MetaNetX MNXR99501

1152. Iron  II  transport
   Fe2+ [extracellular space] → Fe2+ [cytosol]
   Rhea 28488, 28487; MetaNetX MNXR99505

1153. Ferric iron uptake, plasma membrane
   Iron (Fe3+) [cytosol] → Iron (Fe3+) [extracellular space]
   Genes: Slc40a1
   Rhea 34973, 34972; MetaNetX MNXR99522

1154. D-fructose transport in via uniport
   D-Fructose [extracellular space] ⇌ D-Fructose [cytosol]
   Genes: Slc2a2 or Slc2a5 or LOC100773299 or Slc2a8 or Slc2a9
   MetaNetX MNXR99663

1155. D-fructose transport  via sodium cotransport
   D-Fructose [extracellular space] + Sodium [extracellular space] ⇌ D-Fructose [cytosol] + Sodium [cytosol]
   Genes: Slc5a9 or Slc5a10
   MetaNetX MNXR99665

1156. Acid phosphatase  extracellular  secreted, EC 3.1.3.102, 3.1.3.2
   FMN + H2O → Phosphate + Riboflavin  (extracellular space)
   Rhea 35590, 35589; KEGG R00548; MetaNetX MNXR95393

1157. Riboflavin transport (ATP dependent)
   ATP [cytosol] + H2O [cytosol] + Riboflavin [extracellular space] → ADP [cytosol] + H+ [cytosol] + Phosphate [cytosol] + Riboflavin [cytosol]
   MetaNetX MNXR104031

1158. Postulated transport reaction
   Riboflavin [extracellular space] ⇌ Riboflavin [cytosol]
   Rhea 35015, 35017; MetaNetX MNXR104033

1159. Blood group intracellular transport
   III3Fuc-nLc6Cer [extracellular space] ⇌ III3Fuc-nLc6Cer [cytosol]
   MetaNetX MNXR99675

1160. Blood group intracellular transport
   Lea glycolipid [extracellular space] ⇌ Lea glycolipid [cytosol]
   MetaNetX MNXR99677

1161. Blood group intracellular transport
   (Gal)2 (GalNAc)1 (Glc)1 (GlcNAc)1 (LFuc)2 (Cer)1 [extracellular space] ⇌ (Gal)2 (GalNAc)1 (Glc)1 (GlcNAc)1 (LFuc)2 (Cer)1 [cytosol]
   MetaNetX MNXR99679

1162. Blood group intracellular transport
   IV3-a-NeuAc,III3-a-Fuc-nLc4Cer [extracellular space] ⇌ IV3-a-NeuAc,III3-a-Fuc-nLc4Cer [cytosol]
   MetaNetX MNXR99681

1163. Blood group intracellular transport
   IV3-a-Neu5Ac,III4-a-Fuc-Lc4Cer [extracellular space] ⇌ IV3-a-Neu5Ac,III4-a-Fuc-Lc4Cer [cytosol]
   MetaNetX MNXR99683

1164. Blood group intracellular transport
   Ley glycolipid [extracellular space] ⇌ Ley glycolipid [cytosol]
   MetaNetX MNXR99687

1165. Blood group intracellular transport
   V3Fuc,III3Fuc-nLc6Cer [extracellular space] ⇌ V3Fuc,III3Fuc-nLc6Cer [cytosol]
   MetaNetX MNXR99689

1166. Blood group intracellular transport
   (Gal)4 (Glc)1 (GlcNAc)3 (LFuc)3 (Cer)1 [extracellular space] ⇌ (Gal)4 (Glc)1 (GlcNAc)3 (LFuc)3 (Cer)1 [cytosol]
   MetaNetX MNXR99691

1167. Blood group intracellular transport
   (Gal)3 (Glc)1 (GlcNAc)2 (LFuc)3 (Cer)1 [extracellular space] ⇌ (Gal)3 (Glc)1 (GlcNAc)2 (LFuc)3 (Cer)1 [cytosol]
   MetaNetX MNXR99693

1168. Blood group intracellular transport
   Leb glycolipid [extracellular space] ⇌ Leb glycolipid [cytosol]
   MetaNetX MNXR99695

1169. Blood group intracellular transport
   Lacto-N-fucopentaosyl III ceramide [extracellular space] ⇌ Lacto-N-fucopentaosyl III ceramide [cytosol]
   MetaNetX MNXR99697

1170. Blood group intracellular transport
   (Gal)3 (Glc)1 (GlcNAc)1 (LFuc)2 (Cer)1 [extracellular space] ⇌ (Gal)3 (Glc)1 (GlcNAc)1 (LFuc)2 (Cer)1 [cytosol]
   MetaNetX MNXR99699

1171. Fucgalgbside hs transport
   Fucosyl galactosylgloboside [cytosol] ⇌ Fucosyl galactosylgloboside [extracellular space]
   MetaNetX MNXR99701

1172. Blood group intracellular transport
   (Gal)3 (Glc)1 (GlcNAc)1 (LFuc)1 (Cer)1 [extracellular space] ⇌ (Gal)3 (Glc)1 (GlcNAc)1 (LFuc)1 (Cer)1 [cytosol]
   MetaNetX MNXR99967

1173. Blood group intracellular transport
   (Gal)4 (Glc)1 (GlcNAc)2 (LFuc)1 (Cer)1 [extracellular space] ⇌ (Gal)4 (Glc)1 (GlcNAc)2 (LFuc)1 (Cer)1 [cytosol]
   MetaNetX MNXR99969

1174. Blood group intracellular transport
   (Gal)6 (Glc)1 (GlcNAc)3 (LFuc)2 (Cer)1 [extracellular space] ⇌ (Gal)6 (Glc)1 (GlcNAc)3 (LFuc)2 (Cer)1 [cytosol]
   MetaNetX MNXR99971

1175. Galgalgalthcrm hs transport
   Gal-Gal-Gal-Gal-Gal-Glc-Cer [cytosol] ⇌ Gal-Gal-Gal-Gal-Gal-Glc-Cer [extracellular space]
   MetaNetX MNXR99973

1176. Galacglcgalgbside hs transport
   Gal-GlcNAc-Gal globoside [cytosol] ⇌ Gal-GlcNAc-Gal globoside [extracellular space]
   MetaNetX MNXR99930

1177. Galactose transport (uniport)
   D-Galactose [extracellular space] ⇌ D-Galactose [cytosol]
   Genes: Slc2a1 or Slc2a2 or LOC100770570 or Slc2a8 or Slc2a10
   Rhea 34918, 34917; MetaNetX MNXR100025

1178. D-galactose transport  via proton symport
   D-Galactose [extracellular space] + 2 H+ [extracellular space] ⇌ D-Galactose [cytosol] + 2 H+ [cytosol]
   Genes: Slc5a1
   MetaNetX MNXR100027

1179. Galactose transport via sodium symport
   D-Galactose [extracellular space] + Sodium [extracellular space] ⇌ D-Galactose [cytosol] + Sodium [cytosol]
   Genes: Slc5a1
   MetaNetX MNXR100028

1180. Galactose transport via sodium symport
   D-Galactose [extracellular space] + 2 Sodium [extracellular space] ⇌ D-Galactose [cytosol] + 2 Sodium [cytosol]
   Genes: Slc5a1
   MetaNetX MNXR100029

1181. Glucosamine transport (uniport)
   D-Glucosamine [extracellular space] ⇌ D-Glucosamine [cytosol]
   Genes: Slc2a1 or Slc2a2 or Slc2a4
   MetaNetX MNXR100035

1182. Globoside transport
   Globoside [cytosol] ⇌ Globoside [extracellular space]
   MetaNetX MNXR100059

1183. Gd1b2 hs transport
   GD1beta [cytosol] ⇌ GD1beta [extracellular space]
   MetaNetX MNXR100080

1184. Gd1c hs transport
   GD1c [cytosol] ⇌ GD1c [extracellular space]
   MetaNetX MNXR100082

1185. Glucose transport via membrane vesicle
   D-Glucose [endoplasmic reticulum] → D-Glucose [extracellular space]
   MetaNetX MNXR100188

1186. Glucose transport  uniport
   D-Glucose [extracellular space] ⇌ D-Glucose [cytosol]
   Genes: Slc2a1 or Slc2a2 or LOC100770570 or Slc2a4 or Slc2a6 or LOC100773299 or Slc2a8 or Slc2a9 or Slc2a10 or Slc2a12
   MetaNetX MNXR100188

1187. D-glucose transport in via proton symport
   D-Glucose [extracellular space] + 2 H+ [extracellular space] ⇌ D-Glucose [cytosol] + 2 H+ [cytosol]
   Genes: Slc5a1
   MetaNetX MNXR100239

1188. D-glucose transport in via proton symport
   D-Glucose [extracellular space] + H+ [extracellular space] ⇌ D-Glucose [cytosol] + H+ [cytosol]
   Genes: Slc5a1
   MetaNetX MNXR100238

1189. Glucose transport via sodium symport
   D-Glucose [extracellular space] + Sodium [extracellular space] ⇌ D-Glucose [cytosol] + Sodium [cytosol]
   Genes: Slc5a2 or Slc5a3 or Slc5a9 or Slc5a10
   MetaNetX MNXR100240

1190. Glucose transport via sodium symport
   D-Glucose [extracellular space] + 2 Sodium [extracellular space] ⇌ D-Glucose [cytosol] + 2 Sodium [cytosol]
   Genes: Slc5a1 or Slc5a2
   MetaNetX MNXR100241

1191. Gp1calpha hs transport
   GP1c alpha [cytosol] ⇌ GP1c alpha [extracellular space]
   MetaNetX MNXR100395

1192. Gp1c hs transport
   GP1c [cytosol] ⇌ GP1c [extracellular space]
   MetaNetX MNXR100397

1193. H2O transport via diffusion
   H2O [extracellular space] ⇌ H2O [cytosol]
   Genes: Slc5a1 or Slc5a6 or LOC100752599 or Aqp4 or Aqp10 or Aqp11 or Aqp9 or Aqp1 or Aqp7 or Aqp3 or Aqp8 or Aqp5 or Aqp2 or Aqp6
   Rhea 29668, 29669; MetaNetX MNXR98641

1194. Gq1balpha hs transport
   GQ1balpha [cytosol] ⇌ GQ1balpha [extracellular space]
   MetaNetX MNXR100425

1195. Gq1b hs transport
   GQ1b [cytosol] ⇌ GQ1b [extracellular space]
   MetaNetX MNXR100427

1196. Guanosine facilated transport in cytosol
   Guanosine [extracellular space] ⇌ Guanosine [cytosol]
   Genes: Slc29a2 or LOC100754792
   MetaNetX MNXR100433

1197. Guanosine transport in via sodium symport
   Guanosine [extracellular space] + Sodium [extracellular space] → Guanosine [cytosol] + Sodium [cytosol]
   Genes: LOC100758335 or Slc28a2
   MetaNetX MNXR100435

1198. Guanosine transport in via sodium (1:2) symport
   Guanosine [extracellular space] + 2 Sodium [extracellular space] → Guanosine [cytosol] + 2 Sodium [cytosol]
   Genes: LOC100758335
   MetaNetX MNXR100436

1199. Gt1a hs transport
   GT1a [cytosol] ⇌ GT1a [extracellular space]
   MetaNetX MNXR100440

1200. Guanine transport
   Guanine [extracellular space] ⇌ Guanine [cytosol]
   Genes: Slc29a2 or LOC100754792
   MetaNetX MNXR100465

1201. Xenobiotic transport
   Umbelliferone; 7-Hydroxy-2H-1-Benzopyran-2-one [extracellular space] ⇌ Umbelliferone; 7-Hydroxy-2H-1-Benzopyran-2-one [cytosol]
   MetaNetX MNXR100576

1202. Hydroxylated estrogen derivative transport
   4,17 dihydroxy estradiol [cytosol] ⇌ 4,17 dihydroxy estradiol [extracellular space]
   MetaNetX MNXR100610

1203. Hydrogen peroxide transport via diffusion
   Hydrogen peroxide [extracellular space] ⇌ Hydrogen peroxide [cytosol]
   MetaNetX MNXR98640

1204. Fatty acid transport via diffusion
   Hexacosanoate n C260 [extracellular space] ⇌ Hexacosanoate n C260 [cytosol]
   MetaNetX MNXR99122

1205. Heparan sulfate transport, golgi to extracellular
   Heparan sulfate proteoglycan [golgi apparatus] → Heparan sulfate proteoglycan [extracellular space]
   MetaNetX MNXR100739

1206. Xenobiotic transport
   Hydroxylated taxol [extracellular space] ⇌ Hydroxylated taxol [cytosol]
   MetaNetX MNXR100742

1207. GLYBt4 LPAREN 2 RPAREN r
   Glycine betaine [extracellular space] + 2 Sodium [extracellular space] ⇌ Glycine betaine [cytosol] + 2 Sodium [cytosol]
   Genes: Slc6a12
   MetaNetX MNXR100316

1208. Hypoxanthine transport
   Hypoxanthine [extracellular space] ⇌ Hypoxanthine [cytosol]
   Genes: Slc29a2
   MetaNetX MNXR100749

1209. Hydroxyphenylacetate transport via diffusion
   4-Hydroxyphenylacetate [cytosol] ⇌ 4-Hydroxyphenylacetate [extracellular space]
   MetaNetX MNXR95054

1210. Fatty acid transport via diffusion
   Heptadecanoate C170 [extracellular space] ⇌ Heptadecanoate C170 [cytosol]
   MetaNetX MNXR100688

1211. L-iduronate transport, extracellular
   L-Iduronate [extracellular space] ⇌ L-Iduronate [cytosol]
   MetaNetX MNXR100805

1212. L-glycerate export
   (S)-Glycerate [cytosol] → (S)-Glycerate [extracellular space]
   MetaNetX MNXR100342

1213. Glycerol transport via channel
   Glycerol [cytosol] ⇌ Glycerol [extracellular space]
   Genes: Aqp10 or Aqp9 or Aqp7 or Aqp3
   Rhea 29676, 29678; MetaNetX MNXR100343

1214. Inositol transport in via proton symport
   H+ [extracellular space] + Myo-Inositol [extracellular space] ⇌ H+ [cytosol] + Myo-Inositol [cytosol]
   Genes: LOC100750437
   MetaNetX MNXR100841

1215. Inositol transport via sodium symport
   Myo-Inositol [extracellular space] + Sodium [extracellular space] ⇌ Myo-Inositol [cytosol] + Sodium [cytosol]
   Genes: Slc5a3
   MetaNetX MNXR100840

1216. Inositol transport via sodium symport
   Myo-Inositol [extracellular space] + 2 Sodium [extracellular space] ⇌ Myo-Inositol [cytosol] + 2 Sodium [cytosol]
   Genes: Slc5a11
   MetaNetX MNXR100847

1217. Inosine transport (diffusion)
   Inosine [extracellular space] ⇌ Inosine [cytosol]
   Genes: Slc29a2 or LOC100754792
   MetaNetX MNXR100849

1218. Inosine transport in via sodium symport
   Inosine [extracellular space] + Sodium [extracellular space] → Inosine [cytosol] + Sodium [cytosol]
   Genes: LOC100758335 or Slc28a2
   MetaNetX MNXR100851

1219. Inosine transport in via sodium (1:2) symport
   Inosine [extracellular space] + 2 Sodium [extracellular space] → Inosine [cytosol] + 2 Sodium [cytosol]
   Genes: LOC100758335
   MetaNetX MNXR100852

1220. Keratan sulfate II (core2) transport, golgi to extracellular
   Keratan sulfate II (core 2-linked) [golgi apparatus] → Keratan sulfate II (core 2-linked) [extracellular space]
   MetaNetX MNXR100943

1221. Keratan sulfate II (core4) transport, golgi to extracellular
   Keratan sulfate II (core 4-linked) [golgi apparatus] → Keratan sulfate II (core 4-linked) [extracellular space]
   MetaNetX MNXR100944

1222. Keratan sulfate I transport, golgi to extracellular
   Keratan sulfate I [golgi apparatus] → Keratan sulfate I [extracellular space]
   MetaNetX MNXR100945

1223. Xenobiotic transport
   Limnen c [extracellular space] ⇌ Limnen c [cytosol]
   MetaNetX MNXR101070

1224. Lipoate transport via sodium symport
   ATP [cytosol] + H2O [cytosol] + Lipoate [extracellular space] + 2 Sodium [extracellular space] → ADP [cytosol] + H+ [cytosol] + Lipoate [cytosol] + 2 Sodium [cytosol] + Phosphate [cytosol]
   Genes: Slc5a6
   MetaNetX MNXR101093

1225. Fatty acid transport via diffusion
   Linoelaidic acid (all trans C18:2) [extracellular space] ⇌ Linoelaidic acid (all trans C18:2) [cytosol]
   MetaNetX MNXR101103

1226. Lactose transport from Golgi to extracellular (via vesicle)
   Lactose [golgi apparatus] → Lactose [extracellular space]
   MetaNetX MNXR101027

1227. Lysophosphatidylcholine transport
   Lysophosphatidylcholine [extracellular space] ⇌ Lysophosphatidylcholine [cytosol]
   MetaNetX MNXR101131

1228. Leukotriene B4 transmembrane (homo sapiens) transport
   Leukotriene B4(1-) [extracellular space] ⇌ Leukotriene B4(1-) [cytosol]
   MetaNetX MNXR101045

1229. Leukotriene E4 transport
   Leukotriene E4 cytosol [extracellular space] ⇌ Leukotriene E4 cytosol [cytosol]
   MetaNetX MNXR101048

1230. Monoacylglycerol 2 transport
   Monoacylglycerol 2 [extracellular space] ⇌ Monoacylglycerol 2 [cytosol]
   MetaNetX MNXR101334

1231. Maltose transport (uniport)
   Maltose [extracellular space] ⇌ Maltose [cytosol]
   Genes: LOC100770570
   Rhea 33173, 33172; MetaNetX MNXR101364

1232. Malate exchange, diffusion
   L-Malate [extracellular space] ⇌ L-Malate [cytosol]
   MetaNetX MNXR101367

1233. Mannose transport (uniport)
   D-Mannose [extracellular space] ⇌ D-Mannose [cytosol]
   Genes: Slc2a1 or Slc2a2 or LOC100770570
   MetaNetX MNXR101402

1234. D-mannose transport via sodium cotransport
   D-Mannose [extracellular space] + Sodium [extracellular space] ⇌ D-Mannose [cytosol] + Sodium [cytosol]
   Genes: Slc5a9 or Slc5a10
   MetaNetX MNXR101404

1235. Methanol diffusion
   Methanol [extracellular space] ⇌ Methanol [cytosol]
   Rhea 34873, 34872; MetaNetX MNXR101464

1236. Metanephrine secretion via secretory vesicle (ATP driven)
   ATP [cytosol] + H2O [cytosol] + Metanephrine [cytosol] → ADP [cytosol] + H+ [cytosol] + Metanephrine [extracellular space] + Phosphate [cytosol]
   MetaNetX MNXR101466

1237. 3-mercaptolactate-cysteine disulfide transport, extracellular
   3-mercaptolactate-cysteine disulfide [cytosol] → 3-mercaptolactate-cysteine disulfide [extracellular space]
   MetaNetX MNXR101467

1238. Methylglyoxal transport (cytosol to extracellular)
   Methylglyoxal [cytosol] → Methylglyoxal [extracellular space]
   MetaNetX MNXR101755

1239. N2m2nmasn transport, Golgi to extracellular
   N-Acetyl-beta-D-glucosaminyl-1,2-alpha-D-mannosyl-1,3-(N-acetyl-beta-D-glucosaminyl-1,2-alpha-D-mannosyl-1,6)-(N-acetyl-beta-D-glucosaminyl-1,4)-beta-D-mannosyl-1,4-N-acetyl-beta-D-glucosaminyl-R [golgi apparatus] → N-Acetyl-beta-D-glucosaminyl-1,2-alpha-D-mannosyl-1,3-(N-acetyl-beta-D-glucosaminyl-1,2-alpha-D-mannosyl-1,6)-(N-acetyl-beta-D-glucosaminyl-1,4)-beta-D-mannosyl-1,4-N-acetyl-beta-D-glucosaminyl-R [extracellular space]
   MetaNetX MNXR101795

Subsystem: TRANSPORT, EXTRACELLULAR